A biochemical reaction

[Equation]
(S)-Ureidoglycolate + NAD+ <=> Oxalureate + NADH + H+

[Compounds]
* NAD+ (C00003, C21H28N7O14P2)
* NADH (C00004, C21H29N7O14P2)
* H+ (C00080, H)
* (S)-Ureidoglycolate (C00603, C3H6N2O4)
* Oxalureate (C00802, C3H4N2O4)

[Substrate-product pairs]
* NAD+ / NADH (RC00001)
* (S)-Ureidoglycolate / Oxalureate (RC00169)

[Pathways]
* Purine metabolism (map00230)
* Metabolic pathways (map01100)
* Microbial metabolism in diverse environments (map01120)

Name of this reaction: (S)-ureidoglycolate:NAD+ oxidoreductase
KEGG reaction R02935

[Enzymes]
* ureidoglycolate dehydrogenase [NAD(P)+] (EC 1.1.1.154)
* ureidoglycolate dehydrogenase (NAD+) (EC 1.1.1.350)

[Orthologs]
* ureidoglycolate dehydrogenase (NAD+) (allD, K00073): E. coli allD

[Comment]
* NADP+ (see R02936)

[Cross-references]
* RHEA: 15332
